# ORGANIC_SOLUTE_COTRANSPORTERS_PURINE_PERMEASE_FAMILY

Organism: Arabidopsis thaliana
Source: PlantGSEA

Organic Solute Cotransporters ,Purine permease family

Genes (16):
PUP10 PUP11 PUP12 AT1G57980 AT4G18220 PUP14 PUP2 PUP18 PUP6 PUP4 PUP16 PUP3 PUP15 ATPUP13 PUP5 PUP1

Collection: other
